Organism: Escherichia coli K-12
EC: 2.5.1.9
Copies in the complex: 60

Function
Catalyzes the dismutation of two molecules of 6,7-dimethyl-8-ribityllumazine, resulting in the formation of riboflavin and 5-amino-6-(D-ribitylamino)uracil.

Reactions catalysed
5-Amino-6-ribitylamino uracil + 1-Deoxy-L-glycero-tetrulose 4-phosphate => Water + Phosphate + Hydrogen Ion + 6,7-Dimethyl-8-(1-D-ribityl)lumazine

Enzyme or complex: 6,7-dimethyl-8-ribityllumazine synthase (riboflavin synthase, ribC, UniProt P0AFU8)